Candidate Homo sapiens genes, from OCR of the figure and alias matching: AK1, CBL, ARRB1, HAT1, EBF2, EBF1, ARRB2, MAP2K3, COP1, DCD, ETF1, TRNT1, AR, TSTD1, CTRL

Caption: Multistep phosphorelay integrates hormonal and environmental signaling during abiotic stress responses. The output of multistep phosphorelay is affected by crosstalk with a number of individual signaling pathways. The crosstalk takes place either at the level of AHPs phosphorylation by the receptors with varying signal specificities or through interaction of the response regulators (both A-ARRs and B-ARRs) with various transcription factors [e.g., ELONGATED HYPOCOTYL 5 (HY5), CONSTITUTIVE PHOTOMORPHOGENIC 1 (COP1), ABSCISIC ACID RESPONSIVE ELEMENT-BINDING FACTORS (ABFs)], as well as SNF1-RELATED PROTEIN KINASE 2 (SnRK2) and phytochromes. See the main text for a detailed description of each signaling pathway. Color code: MSP signaling is depicted in green, ethylene signaling in blue, light signaling in ochre, abscisic acid in purple. The His/Asp phosphorylation is depicted by circled P in bright yellow, Ser/Thr/Tyr phosphorylation in orange. Created with BioRender.com.
Paper: Signal Integration in Plant Abiotic Stress Responses via Multistep Phosphorelay Signaling. Jan Skalak, et al. Front Plant Sci. 2021;12:644823. PMC7925916, F1
Pathway figure: Multistep phosphorelay integrates hormonal and environmental signaling during abiotic stress responses
